Uric acid transport and disease
Uric acid transport and disease. Alexander So, et al. J Clin Invest. 2010 Jun 1;120(6):1791-1799. PMC2877959, Figure 3

In humans (upper left panel), the urate reabsorption pathway involves the apical exchanger proteins URAT1, OAT4, and OAT10; intracellular urate is released through basolateral Glut9. Urate uptake by URAT1 and OAT10 is accelerated by intracellular monocarboxylates such as lactate, pyrazinoate, and nicotinate and by dicarboxylates for OAT4. Several apical monocarboxylate transporters are required to favor urate reabsorption, such as MCT9 and SMCT1 and -2 (see text). The excretion pathway (blue box) involves the basolateral urate/dicarboxylate exchangers OAT1 and OAT3 and the apical ATP-binding cassette proteins MRP4 and ABCG2, as well as the sodium/phosphate cotransporters NPT1 and NPT4. Functional organization of the apical transporters is regulated by interactions with PDZ domains present in URAT1, NPT1, OAT4, and the sodium/monocarboxylate cotransporter SMCT1 and with PDZK1 and NHERF1; and influenced by changes in actin polymerization regulated by the protein CARMIL, as determined by biochemical and genetic studies (see text). Urate transport in the mouse kidney involves both the proximal and distal convoluted tubules (middle and lower left panels). The same urate-transporting proteins present in humans are found in the mouse proximal tubules, except for Glut9, which is present at an extremely low levels. In mice, in contrast to humans, Glut9 is present at very high levels in both the apical and basolateral poles of distal convoluted tubule cells. However, it is not known which isoform of Glut9 is present in the apical and basolateral membranes.

Text mining of the figure suggests these Homo sapiens genes: MAP4, ABCG2, OAT
